Pathway figure: Suggested model for allicin resistance in PfAR-1
Paper: Genetic and molecular characterization of multicomponent resistance of Pseudomonas against allicin. Jan Borlinghaus, et al. Life Sci Alliance. 2020 May;3(5):e202000670. PMC7119367, F6

Caption: Green ovals show allicin resistance factors identified in PfAR-1. AhpDox, AhpDred, alkylhydroperoxidase D oxidized or reduced, respectively; DsbA, disulfide bond protein A; EDP, Entner–Doudoroff Pathway; Gor, glutathione reductase; GS−, glutathione as the thiolate ion; GSH, glutathione; GS-SG, glutathione disulfide; KefF, KefC, glutathione-regulated potassium-efflux system; Oye, old yellow enzyme; PPP, pentose phosphate; protein-SH, protein with reduced cysteine; protein-S-SA, S-thioallylated protein; TCA cycle, Kreb’s cycle; Trx, thioredoxin.
